Equation: 2-amino-2,3,7-trideoxy-D-lyxo-hept-6-ulosonate + NAD(+) + H2O = 3-dehydroquinate + NH4(+) + NADH + H(+)
Left side:
- 2-amino-2,3,7-trideoxy-D-lyxo-hept-6-ulosonate [2-amino-2,3,7-trideoxy-D-lyxo-hept-6-ulosonic acid zwitterion]: CHEBI:58859; formula C7H13NO5, charge 0; SMILES CC(=O)[C@@H](O)[C@H](O)C[C@H]([NH3+])C(=O)[O-]
- NAD(+) [NAD(1−)]: CHEBI:57540; formula C21H26N7O14P2, charge -1; SMILES NC(=O)c1ccc[n+]([C@@H]2O[C@H](COP(=O)([O-])OP(=O)([O-])OC[C@H]3O[C@@H](n4cnc5c(N)ncnc54)[C@H](O)[C@@H]3O)[C@@H](O)[C@H]2O)c1
- H2O [water]: CHEBI:15377; formula H2O, charge 0; SMILES O
Right side:
- 3-dehydroquinate: CHEBI:32364; formula C7H9O6, charge -1; SMILES O=C1C[C@@](O)(C(=O)[O-])C[C@@H](O)[C@@H]1O
- NH4(+) [ammonium]: CHEBI:28938; formula H4N, charge 1; SMILES [NH4+]
- NADH [NADH(2−)]: CHEBI:57945; formula C21H27N7O14P2, charge -2; SMILES NC(=O)C1=CN([C@@H]2O[C@H](COP(=O)([O-])OP(=O)([O-])OC[C@H]3O[C@@H](n4cnc5c(N)ncnc54)[C@H](O)[C@@H]3O)[C@@H](O)[C@H]2O)C=CC1
- H(+) [hydron]: CHEBI:15378; formula H, charge 1; SMILES [H+]
Reaction SMILES (left to right): CC(=O)[C@@H](O)[C@H](O)C[C@H]([NH3+])C(=O)[O-].NC(=O)C1=CC=C[N+]([C@@H]2O[C@H](COP(=O)([O-])OP(=O)([O-])OC[C@H]3O[C@@H](N4C=NC5=C4N=CN=C5N)[C@H](O)[C@@H]3O)[C@@H](O)[C@H]2O)=C1.[H]O[H]>>O=C1C[C@@](O)(C(=O)[O-])C[C@@H](O)[C@@H]1O.[H][N+]([H])([H])[H].NC(=O)C1=CN([C@@H]2O[C@H](COP(=O)([O-])OP(=O)([O-])OC[C@H]3O[C@@H](N4C=NC5=C4N=CN=C5N)[C@H](O)[C@@H]3O)[C@@H](O)[C@H]2O)C=CC1.[H+]
Status: approved, chemically balanced.

Enzymes curated in Swiss-Prot (31 proteins, 31 organisms):
- Methanocaldococcus jannaschii (strain ATCC 43067 / DSM 2661 / JAL-1 / JCM 10045 / NBRC 100440) (Methanococcus jannaschii): aroB' (Q58646; experimental; PMID:15182204)
- Archaeoglobus fulgidus (strain ATCC 49558 / DSM 4304 / JCM 9628 / NBRC 100126 / VC-16): aroB' (O30010; by sequence model)
- Cenarchaeum symbiosum (strain A): aroB' (A0RU27; by sequence model)
- Haloarcula marismortui (strain ATCC 43049 / DSM 3752 / JCM 8966 / VKM B-1809) (Halobacterium marismortui): aroB' (Q5V143; by sequence model)
- Halobacterium salinarum (strain ATCC 29341 / DSM 671 / R1): aroB' (B0R336; by sequence model)
- Halobacterium salinarum (strain ATCC 700922 / JCM 11081 / NRC-1) (Halobacterium halobium): aroB' (Q9HSB6; by sequence model)
- Haloquadratum walsbyi (strain DSM 16790 / HBSQ001): aroB' (Q18DY6; by sequence model)
- Korarchaeum cryptofilum (strain OPF8): aroB' (B1L5W7; by sequence model)
- Methanobrevibacter smithii (strain ATCC 35061 / DSM 861 / OCM 144 / PS): aroB' (A5UJ82; by sequence model)
- Methanocella arvoryzae (strain DSM 22066 / NBRC 105507 / MRE50): aroB' (Q0W131; by sequence model)
- Methanococcoides burtonii (strain DSM 6242 / NBRC 107633 / OCM 468 / ACE-M): aroB' (Q12UJ7; by sequence model)
- Methanococcus aeolicus (strain ATCC BAA-1280 / DSM 17508 / OCM 812 / Nankai-3): aroB' (A6UW69; by sequence model)
- Methanococcus maripaludis (strain C5 / ATCC BAA-1333): aroB' (A4G0J1; by sequence model)
- Methanococcus maripaludis (strain C6 / ATCC BAA-1332): aroB' (A9A8T5; by sequence model)
- Methanococcus maripaludis (strain C7 / ATCC BAA-1331): aroB' (A6VHZ4; by sequence model)
- Methanococcus maripaludis (strain DSM 14266 / JCM 13030 / NBRC 101832 / S2 / LL): aroB' (Q6M1B0; by sequence model)
- Methanococcus vannielii (strain ATCC 35089 / DSM 1224 / JCM 13029 / OCM 148 / SB): aroB' (A6URJ1; by sequence model)
- Methanocorpusculum labreanum (strain ATCC 43576 / DSM 4855 / Z): aroB' (A2SU08; by sequence model)
- Methanoculleus marisnigri (strain ATCC 35101 / DSM 1498 / JR1): aroB' (A3CV31; by sequence model)
- Methanopyrus kandleri (strain AV19 / DSM 6324 / JCM 9639 / NBRC 100938): aroB' (Q8TVI1; by sequence model)
- Methanoregula boonei (strain DSM 21154 / JCM 14090 / 6A8): aroB' (A7I8L5; by sequence model)
- Methanosarcina acetivorans (strain ATCC 35395 / DSM 2834 / JCM 12185 / C2A): aroB' (Q8THC5; by sequence model)
- Methanosarcina barkeri (strain Fusaro / DSM 804): aroB' (Q46DZ8; by sequence model)
- Methanosarcina mazei (strain ATCC BAA-159 / DSM 3647 / Goe1 / Go1 / JCM 11833 / OCM 88) (Methanosarcina frisia): aroB' (Q8PXE8; by sequence model)
- Methanosphaera stadtmanae (strain ATCC 43021 / DSM 3091 / JCM 11832 / MCB-3): aroB' (Q2NI00; by sequence model)
- Methanosphaerula palustris (strain ATCC BAA-1556 / DSM 19958 / E1-9c): aroB' (B8GF73; by sequence model)
- Methanospirillum hungatei JF-1 (strain ATCC 27890 / DSM 864 / NBRC 100397 / JF-1): aroB' (Q2FQ51; by sequence model)
- Methanothermobacter thermautotrophicus (strain ATCC 29096 / DSM 1053 / JCM 10044 / NBRC 100330 / Delta H) (Methanobacterium thermoautotrophicum): aroB' (O26680; by sequence model)
- Methanothrix thermoacetophila (strain DSM 6194 / JCM 14653 / NBRC 101360 / PT) (Methanosaeta thermophila): aroB' (A0B6K6; by sequence model)
- Natronomonas pharaonis (strain ATCC 35678 / DSM 2160 / CIP 103997 / JCM 8858 / NBRC 14720 / NCIMB 2260 / Gabara) (Halobacterium pharaonis): aroB' (Q3IRN3; by sequence model)
- Nitrosopumilus maritimus (strain SCM1): aroB' (A9A235; by sequence model)

Literature: PMID:15182204

Enzyme classification: EC 1.4.1.24, 3-dehydroquinate synthase II
Gene Ontology function: GO:0102042 dehydroquinate synthase activity
Cross-references: KEGG R08569
Comment: Multi-step reactions: RHEA:26010 + RHEA:26014
Rhea entry RHEA:25956.
